Automatic matches of the figure's words to Homo sapiens gene names (unchecked): APC, CTNNB1, GSK3B, AXIN1, TNKS2, AXIN2

Caption: (A) Schematic representation of the Wnt pathway, with key phosphorylation events indicated by the black circles and the nucleus depicted by the dashed box. (B) Chemical structures of the Wnt pathway inhibitors IWR-1, IWR-3, and XAV939.
Paper: Chemical ‘Jekyll and Hyde’s: Small-molecule inhibitors of developmental signaling pathways. Tomoyo Sakata, et al. Chem Soc Rev. ;40(8):4318-4331. PMC3137710, F2
Pathway figure: Chemical ‘Jekyll and Hyde’s: Small-molecule inhibitors of developmental signaling pathways
